Organism: Homo sapiens
Source: DisGeNet, disease

Members (3):
- NR5A1, SOX9, SRY

Category: Ovotesticular Disorders of Sex Development